An enzyme

## Reaction
Strict requirement for an Asp residue at P1, with Asp316 being essential for proteolytic activity and has a preferred cleavage sequence of Val-Asp-Val-Ala-Asp!

Name of this enzyme: caspase-2
EC 3.4.22.55
Class: Hydrolases > Acting on peptide bonds (peptidases) > Cysteine endopeptidases
Also called: ICH-1; NEDD-2; caspase-2L; caspase-2S; neural precursor cell expressed developmentally down-regulated protein 2; CASP-2; NEDD2 protein

## Comment
Caspase-2 is an initiator caspase, as are caspase-8 (EC 3.4.22.61), caspase-9 (EC 3.4.22.62) and caspase-10 (EC 3.4.22.63) [6]. Contains a caspase-recruitment domain (CARD) in its N-terminal prodomain, which plays a role in procaspase activation [6]. Two forms of caspase-2 with antagonistic effects exist: caspase-2L induces programmed cell death and caspase-2S suppresses cell death [2,3,5]. Caspase-2 is activated by caspase-3 (EC 3.4.22.56), or by a caspase-3-like protease. Activation involves cleavage of the N-terminal prodomain, followed by self-proteolysis between the large and small subunits of pro-caspase-2 and further proteolysis into smaller fragments [3]. Proteolysis occurs at Asp residues and the preferred substrate for this enzyme is a pentapeptide rather than a tetrapeptide [5]. Apart from itself, the enzyme can cleave golgin-16, which is present in the Golgi complex and has a cleavage site that is unique for caspase-2 [4,5]. alphaII-Spectrin, a component of the membrane cytoskeleton, is a substrate of the large isoform of pro-caspase-2 (caspase-2L) but not of the short isoform (caspase-2S). Belongs in peptidase family C14.

## Orthologs
caspase 2 (CASP2, K02186): human CASP2

## History
EC 3.4.22.55 created 2007

## References
Kumar S et al. Induction of apoptosis by the mouse Nedd2 gene, which encodes a protein similar to the product of the Caenorhabditis elegans cell death gene ced-3 and the mammalian IL-1 beta-converting enzyme. Genes Dev 8:1613-26 (1994) PMID:7958843
Wang L et al. Ich-1, an Ice/ced-3-related gene, encodes both positive and negative regulators of programmed cell death. Cell 78:739-50 (1994) PMID:8087842
Li H et al. Activation of caspase-2 in apoptosis. J Biol Chem 272:21010-7 (1997) PMID:9261102
Mancini M et al. Caspase-2 is localized at the Golgi complex and cleaves golgin-160 during apoptosis. J Cell Biol 149:603-12 (2000) PMID:10791974
Zhivotovsky B and Orrenius S. Caspase-2 function in response to DNA damage. Biochem Biophys Res Commun 331:859-67 (2005) PMID:15865942
Chang HY and Yang X. Proteases for cell suicide: functions and regulation of caspases. Microbiol Mol Biol Rev 64:821-46 (2000) PMID:11104820
